Pathway: chorismate biosynthesis
Organism: Paracoccus denitrificans (strain Pd 1222)

Class: Metabolic intermediate biosynthesis

Sub-pathway: chorismate from D-erythrose 4-phosphate and phosphoenolpyruvate
Step 2 of 7: 3-dehydroquinate synthase, gene aroB (Pden_1283), UniProt A1B1J4, EC 4.2.3.4
  7-phospho-2-dehydro-3-deoxy-D-arabino-heptonate = 3-dehydroquinate + phosphate [RHEA:21968]
  Cofactors: Co(2+), Zn(2+), NAD(+)
  Location: Cytoplasm
  Function: Catalyzes the conversion of 3-deoxy-D-arabino-heptulosonate 7-phosphate (DAHP) to dehydroquinate (DHQ).
  Evidence for the pathway: by sequence model
Step 4 of 7: Shikimate dehydrogenase (NADP(+)), gene aroE (Pden_2813), UniProt A1B5V3, EC 1.1.1.25
  shikimate + NADP(+) = 3-dehydroshikimate + NADPH + H(+) [RHEA:17737]
  Evidence for the pathway: by sequence model
Step 6 of 7: 3-phosphoshikimate 1-carboxyvinyltransferase, gene aroA (Pden_2226), UniProt A1B474, EC 2.5.1.19
  3-phosphoshikimate + phosphoenolpyruvate => 5-O-(1-carboxyvinyl)-3-phosphoshikimate + phosphate [RHEA:21256]
  Location: Cytoplasm
  Function: Catalyzes the transfer of the enolpyruvyl moiety of phosphoenolpyruvate (PEP) to the 5-hydroxyl of shikimate-3-phosphate (S3P) to produce enolpyruvyl shikimate-3-phosphate and inorganic phosphate.
  Evidence for the pathway: by sequence model
Step 7 of 7: Chorismate synthase, gene aroC (Pden_4332), UniProt A1BA52, EC 4.2.3.5
  5-O-(1-carboxyvinyl)-3-phosphoshikimate = chorismate + phosphate [RHEA:21020]
  Cofactors: FMNH2
  Evidence for the pathway: by sequence model
